Pathway figure: mTORC1 re-wires GI cell metabolism upon glycolysis inhibition to promote growth and proliferation
Paper: TORquing metabolic reprogramming in cancer cells. Raju Pusapati, et al. Cell Cycle. 2016;15(18):2387-2388. PMC5026797, Figure 1
Candidate Homo sapiens genes, from OCR of the figure and alias matching: G6PD, GPI, CAD

Caption: mTORC1 re-wires GI cell metabolism upon glycolysis inhibition to promote growth and proliferation. Green arrows indicate either increased mTORC1-mediated pathway activity or higher levels of the indicated enzymes or metabolites. Enzymes are italicized. G6P, glucose 6-phosphate; F6P, fructose 6-phosphate; F1,6P, fructose 1,6-diphosphate; G3P, glyceraldehyde 3-phosphate; 3PG, 3-phosphoglycerate; 2PG, 2-phosphoglycerate; PEP, phosphoenol pyruvate; PYR, pyruvate; LAC, lactate; ACoA, acetyl CoA; SER, serine; GLY, glycine; 6PGL, 6-phosphogluconolactone; 6PG, 6-phosphogluconate; Ru5P, X5P, R5P, ribulose-, xylulose-, and ribose- 5 phosphates; S7P, sedoheptulose 7-phosphate; GPI, glucose-6-phosphate isomerase; G6PD, glucose-6-phosphate dehydrogenase; CAD, CAD enzyme.
